Organism: Homo sapiens

Regulation collected from pathway and interaction resources:
1. PLK1 (Serine/threonine-protein kinase PLK1) inhibits [this gene product] [BioGRID, HINT, HPRD, PhosphoPoint, PhosphoSite, REACH, SIGNOR, SPIKE, Sparser, iPTMnet; PMID 15678101, 11447294, 20937827, 22523075, 23453991, 24295319, 26734607, 27242098, 29225785, 20214750, 16189514]
2. GOLGA2 (Golgin subfamily A member 2) activates [this gene product] [BioGRID, HINT, HPRD, Lit-BM-17, SIGNOR, SPIKE, Wang; PMID 11781572, 10487747, 11739401, 11739402, 26363069, 33961781, 9628863, 16489344, 23555793, 16189514]
3. CDK1 (Cyclin-dependent kinase 1) inhibits (majority of sources) or activates [this gene product] [HPRD, PhosphoPoint, REACH, RLIMS-P, SIGNOR, SPIKE, Sparser, Wang; PMID 12839990, 15678101, 15834132, 18762583, 23259055, 23453991, 30154935, 16189514]
4. CASP3 (Caspase-3) inhibits (majority of sources) or activates [this gene product] [HPRD, SIGNOR, SPIKE; PMID 11815631, 17761173, 16189514]
5. MAPK1 (Mitogen-activated protein kinase 1) inhibits [this gene product] [REACH, SIGNOR, iPTMnet; PMID 15834132, 20083603]
6. CCNB1+CDK1 complex inhibits [this gene product] [SIGNOR; PMID 15678101]
7. HIPK3 (Homeodomain-interacting protein kinase 3) acts on [this gene product] [HPRD, PhosphoPoint, SPIKE; PMID 15231748]
8. MAPK9 (Mitogen-activated protein kinase 9) acts on [this gene product] [PhosphoSite, REACH, Sparser, iPTMnet; PMID 27242098]
9. PRKD2 (Serine/threonine-protein kinase D2) acts on [this gene product] [PhosphoPoint, SPIKE; PMID 15231748]
10. Signalling regulators without a cited paper, each activates [this gene product]: CCNB1 [Wang]
11. AR (Androgen receptor) regulates transcription of [this gene product] [HTRIdb; PMID 20610535]
12. NR1I2 (Nuclear receptor subfamily 1 group I member 2) induces transcription of [this gene product] [HTRI, HTRIdb, DoRothEA confidence D; PMID 19129222]
13. Phosphorylation at Ser189 by PLK1 [PhosphoSite, REACH, Sparser; PMID 23453991, 24295319, 26734607, 27242098, 29225785]
14. Phosphorylation at Ser274 by CDK1 [REACH, RLIMS-P, SIGNOR, Sparser; PMID 15834132, 18762583, 23259055, 23453991, 30154935]; MAPK1 [REACH, SIGNOR; PMID 15834132, 20083603]; MAPK9 [PhosphoSite, REACH, Sparser; PMID 27242098]
15. Cleavage at Asp317 by CASP3 [SIGNOR; PMID 11815631]
16. Cleavage at Asp372 by CASP3 [SIGNOR; PMID 11815631]
17. Phosphorylation at Ser373 by CDK1 [SIGNOR; PMID 15678101]; CCNB1 [SIGNOR; PMID 15678101]
18. Cleavage at Asp390 by CASP3 [SIGNOR; PMID 11815631, 17761173]
19. Binding partners, no direction known: AGPS [HuRI, IntAct; PMID 25416956, 31515488, 32296183]; CASP7 [HPRD, SPIKE; PMID 11815631, 16189514]; [this gene product] [BioGRID, HINT, HPRD; PMID 12839990, 20937827]; TGFA [HPRD, Lit-BM-17; PMID 11739402]; TMED2 [HPRD, Lit-BM-17; PMID 11739402]

Intercellular roles and location: intracellular

Target: GORASP1
Identifier: Q9BQQ3
Protein name: Golgi reassembly-stacking protein 1